# (GlcN)2 (Kdo)2
KEGG glycan G00651

Properties:
Mass: 780.7
Composition: (GlcN)2 (Kdo)2

Reactions:
ADP-L-glycero-beta-D-manno-heptose + G00651 <=> ADP + G06499 (R13003, EC 2.4.99.23)

Cross-references:
CCSD
:
2494
3053
4104
4106
4109
4110
13509
22093
22626
31898
GlyTouCan:
G10790UK
JCGGDB:
JCGG-STR026628
